CDC33 (SGD:S000005499)
GO-CAM causal activity model. Organism: Saccharomyces cerevisiae S288C.

Annotated activities:
- CDC33 has mRNA cap binding [direct assay: PMID 24183571]
- CDC33 acts in translational initiation [sequence similarity: PMID 3062383]
- CDC33 acts in nuclear-transcribed mRNA catabolic process, nonsense-mediated decay [direct assay: PMID 15753296]
- CDC33 acts in regulation of cell cycle [mutant phenotype: PMID 2540596]
- CDC33 acts in positive regulation of formation of translation preinitiation complex [direct assay: PMID 30281017]
- CDC33 has phosphatidylinositol-3-phosphate binding [direct assay: PMID 16343487]
- CDC33 has translation initiation factor activity [sequence similarity: PMID 3062383]
Other statements:
- CDC33 (located in cytoplasm) [direct assay: PMID 8119957]
- CDC33 (located in cytoplasmic stress granule) [direct assay: PMID 18981231]
- CDC33 (located in cytoplasmic stress granule) [high throughput direct assay: PMID 26777405]
- CDC33 (located in nucleus) [direct assay: PMID 8119957]
- CDC33 (part of eukaryotic translation initiation factor 4F complex) [direct assay: PMID 15753296]